# DNM1L (dynamin 1L)

Organism: Homo sapiens
Source: PhosphoSitePlus regulatory sites

Modified sites with a known effect (18):
- S40 phosphorylation: TQSSGKSsVLESLVG | domain Dynamin_N | function: intracellular localization; enzymatic activity, induced | process: apoptosis, induced | note: mitochondrial localization, increased GTPase activity, mitochondrial fragmentation | PMID 25192600
- S44 phosphorylation: GKSSVLEsLVGRDLL | domain Dynamin_N | function: intracellular localization; phosphorylation; enzymatic activity, induced | process: apoptosis, induced | note: mitochondrial localization, increased GTPase activity, mitochondrial fragmentation ; S44 serves as a priming site for S40 phosphorylation | PMID 25192600
- Y266 phosphorylation: TDSIRDEyAFLQKKY | domain Dynamin_M | function: activity, induced | note: oxidative stress-induced cell death in primary cortical neuron; increased GTPase activity | PMID 29022905
- Y368 phosphorylation: CGGARICyIFHETFG | domain Dynamin_M | function: activity, induced | note: oxidative stress-induced cell death in primary cortical neuron; increased GTPase activity | PMID 29022905
- Y449 phosphorylation: IIQHCSNySTQELLR | domain Dynamin_M | function: activity, induced | note: oxidative stress-induced cell death in primary cortical neuron; increased GTPase activity | PMID 29022905
- K532 sumoylation: PSAVSRDkSSKVPSA | function: activity, induced; intracellular localization | note: sumoylation is linked to its GTPase activity cycle, and influenced by DRP1 localization | PMID 19638400
- K535 sumoylation: VSRDKSSkVPSALAP | function: activity, induced; intracellular localization | note: sumoylation is linked to its GTPase activity cycle, and influenced by DRP1 localization | PMID 19638400
- K558 sumoylation: ASAEADGkLIQDSRR | function: activity, induced; intracellular localization | note: sumoylation is linked to its GTPase activity cycle, and influenced by DRP1 localization | PMID 19638400
- K568 sumoylation: QDSRRETkNVASGGG | function: activity, induced; intracellular localization | note: sumoylation is linked to its GTPase activity cycle, and influenced by DRP1 localization | PMID 19638400
- K594 sumoylation: GNWRGMLkTSKAEEL | function: activity, induced; intracellular localization; phosphorylation | process: apoptosis, induced | PMID 19638400; 33110216
- T595 phosphorylation: NWRGMLKtSKAEELL | function: activity, induced | process: autophagy, induced | note: induce mitochondrial fragmentation | PMID 23813973
- K597 sumoylation: RGMLKTSkAEELLAE | function: activity, induced; intracellular localization; phosphorylation | process: apoptosis, induced | PMID 19638400; 33110216
- K606 sumoylation: EELLAEEkSKPIPIM | function: activity, induced; intracellular localization; phosphorylation | process: apoptosis, induced | PMID 19638400; 33110216
- K608 sumoylation: LLAEEKSkPIPIMPA | function: activity, induced; intracellular localization; phosphorylation | process: apoptosis, induced | PMID 19638400; 33110216
- S611 phosphorylation: VPVARKLsAREQRDC | function: molecular association, regulation | protein binding: SMCR7 (disrupted) | note: phosphomimetic mutant S611D failed to bind to SMCR7 (aka MID49). | PMID 29899447
- S616 phosphorylation: PIPIMPAsPQKGHAV | function: molecular association, regulation; acetylation; enzymatic activity, inhibited; phosphorylation; activity, induced; sumoylation; intracellular localization; protein conformation | process: cell differentiation, inhibited; carcinogenesis, induced; carcinogenesis, inhibited; cell motility, induced; cell growth, inhibited; apoptosis, induced; transcription, induced; transcription, altered; signaling pathway regulation; autophagy, induced; exocytosis, induced; cell growth, induced; apoptosis, inhibited; cytoskeletal reorganization | protein binding: MFF (induced); DRP1 (induced); Rab7 (induced) | PMID 21119009; 21646527; 25012575; 25658205; 28314909; 31308800; 31744518; 31949126; 31992853; 32433544; 32723812; 33110216; 33126710; 33476635; 33850055; 33850876; 33940381; 33941653; 34475379; 34534628; 34963686; 35100966; 35122996; 35332310; 35523103; 35544764; 35686673; 35697120; 35739087; 36584588; 36759571; 36922509; 37184335; 37232206; 37442283; 37580749
- S637 phosphorylation: VPVARKLsAREQRDC | function: activity, induced; molecular association, regulation; intracellular localization; enzymatic activity, inhibited; activity, inhibited; protein conformation | process: cell cycle regulation; carcinogenesis, induced; carcinogenesis, inhibited; cell motility, induced; cell growth, inhibited; signaling pathway regulation; autophagy, induced; cell growth, induced; cell differentiation, induced; apoptosis, inhibited; cytoskeletal reorganization; autophagy, inhibited | protein binding: DRP1 (effect not reported) | PMID 17553808; 18838687; 21646527; 25595902; 27540013; 28436948; 30091204; 31494243; 31992853; 32433544; 33802063; 33805672; 34038722; 34589283; 34963686; 35100966; 35297042; 35697672; 35739087; 35887094; 36162640; 36385754; 37024453; 37442283
- S693 phosphorylation: LVGQLYKsSLLDDLL | domain GED | function: enzymatic activity, inhibited | process: apoptosis, inhibited | note: mitochondrial elongation | PMID 23185298

Protein type: Apoptosis; EC 3.6.5.5; Endoplasmic reticulum; Hydrolase; Microtubule-binding; Mitochondrial; Motor
UniProt: O00429
